Organism: Homo sapiens
Source: NetPath pathway

Members (46):
- AKT1, AKT2, BAD, BIRC2, BIRC3, CASP3, CASP7, CASP8, CASP9, CD163, CHUK, CTNNB1, F3, FADD, GSK3B, HDAC1, IKBKB, JUN, MAP3K14, MAP3K7, MAPK1, MAPK14, MAPK3, MAPK8, MAPK9, NFKB1, NFKB2, NFKBIA, NFKBIB, PARP1, RAC1, RELA, RELB, RHOA, RIPK1, SERPINE1, STAT1, TNF, TNFRSF12A, TNFRSF25, TNFSF12, TRAF1, TRAF2, TRAF3, TRAF5, TRIM63

Category: TNF-related weak inducer of apoptosis (TWEAK)